Kinase: Pak7 (p21 (RAC1) activated kinase 5)
Species: Mus musculus
Database: PhosphoSitePlus kinase-substrate dataset
Notation: residue and position, then seven residues on each side, with modifiable residues in lower case

Substrates (1):
- Bad (BCL2-associated agonist of cell death): S112 ETRsRHssyPAGtEE in Bcl-2_BAD (in vivo and in vitro)
